Pathway figure: MYC and HIF-1 regulate glucose metabolism
Paper: Metabolic Reprogramming in Thyroid Carcinoma. Raquel Guimaraes Coelho, et al. Front Oncol. 2018;8:82. PMC5876306, F3
Candidate Homo sapiens genes, from OCR of the figure and alias matching: GPI, MYC, GAPDH, LDHA

Caption: MYC and HIF-1 regulate glucose metabolism. MYC and HIF-1 are described as important regulators of key genes (in white) involved in glucose uptake and glycolysis pathway control. Abbrevations: Glut1/3, glucose transporter 1 or 3; HK, hexokinase; GPI, glucose phosphate isomerase; PFK-1, phosphofructokinase 1; ALD, aldolase; TI, triose phosphate isomerase; GAPDH, glyceraldehyde 3-phosphate dehydrogenase; PGK, phosphoglycerate kinase; PGAM, phosphoglycerate mutase; ENO, enolase; PKM1/2, pyruvate kinase isoforms 1 and 2; LDHA, lactate dehydrogenase A; G6PDH, glucose 6-phosphate dehydrogenase; GNL, gluconolactonase; 6PDG, 6-phosphogluconate dehydrogenase; MCT1, monocarboxylate transporter-1; HIF-1, hypoxia-inducible factor-1.
